BNIP3: innate immunity interactions
Curated in InnateDB. Organism: Homo sapiens.

BNIP3 interacts with CLEC7A (physical association). two hybrid, PMID 25416956
BNIP3 interacts with FATE1 (physical association). two hybrid, PMID 25416956
BNIP3 interacts with KTN1 (physical association). two hybrid, PMID 25416956
BNIP3 interacts with LDLRAD1 (physical association). two hybrid, PMID 25416956
BNIP3 interacts with TMEM11 (physical association). pull down, T cell, embryonic kidney cell line, PMID 16189514; affinity chromatography technology, PMID 16189514; two hybrid, PMID 25416956
BNIP3L interacts with BNIP3 (physical association). two hybrid, PMID 21516116; two hybrid, PMID 25416956
RHEB interacts with BNIP3 (physical association). two hybrid, PMID 17928295